Pathway: gluconeogenesis
Organism: Yarrowia lipolytica (strain CLIB 122 / E 150) (Yeast) (Candida lipolytica)

Class: Carbohydrate biosynthesis

Member: Triosephosphate isomerase, gene TPI1 (YALI0F05214g), UniProt Q6C2T9, EC 5.3.1.1
  D-glyceraldehyde 3-phosphate = dihydroxyacetone phosphate [RHEA:18585]
